T-Type Ca2+ Enhancer SAK3 Activates CaMKII and Proteasome Activities in Lewy Body Dementia Mice Model
T-Type Ca2+ Enhancer SAK3 Activates CaMKII and Proteasome Activities in Lewy Body Dementia Mice Model. Jing Xu, et al. Int J Mol Sci. 2021 Jun;22(12):6185. PMC8228122, F9

Schematic illustration of the action mechanism of SAK3 in PD pathology. SAK3 triggers intracellular calcium influx and promotes Glu release by enhancing T-type calcium channels. Proteasome activity is increased via the CaMKII/Rpt6 signaling pathway. Facilitated proteasomal activity by SAK3 contributes to the degradation of α-Syn aggregates and potentiates synaptic plasticity. AMPAR, glutamate α-amino-4-hydroxy-5-methyl-4-isoxazolepropionic acid receptor; NMDAR, glutamate N-methyl-D-aspartate receptor; nAChR, nicotinic acetylcholine receptor.
